Beta-ketoadipate pathway in Nocardioides simplex (Arthrobacter simplex)

Class: Aromatic compound metabolism

Sub-pathway: 3-oxoadipate from 3,4-dihydroxybenzoate
Step 2 of 4: Hydroxyquinol 1,2-dioxygenase, gene chqB, UniProt Q5PXQ6, EC 1.13.11.37
  benzene-1,2,4-triol + O2 = maleylacetate + 2 H(+) [RHEA:35595] PMID:9141483
  Cofactors: Fe(3+)
  Regulation: Inhibited by 3,5-dichlorocatechol, chlorohydroquinone and 4,5-dibromocatechol.
  Function: Catalyzes the ortho-cleavage of the aromatic ring of hydroxyquinol.
